Enzyme: WEE2
Organism: Homo sapiens
Modification: phosphorylation
Protein name: Wee1-like protein kinase 2

Substrates and sites (the sources may list a subunit or partner of the modifying enzyme):
CDK1: Tyr15 [RLIMS-P, SIGNOR; PMID 11029659]